zip1 regulon
Schizosaccharomyces pombe, Gene Ontology annotations (PomBase)

Regulator gene: SPAC25G10.03, DNA-binding transcription factor Zip1

Activated targets (1):
- ecl1 (SPCC70.12c), extender of chronological lifespan protein Ecl1: target of DNA-binding transcription activator activity, RNA polymerase II-specific, direct assay, during or as part of cellular response to sulfur starvation, PMID 28388826; target of positive regulation of transcription by RNA polymerase II, mutant phenotype, PMID 28388826

Targets with no stated sign (36):
- sir1 (SPAC10F6.01c), sulfite reductase beta subunit Sir1: target of RNA polymerase II cis-regulatory region sequence-specific DNA binding, high-throughput direct assay, PMID 40015273
- nhp2 (SPAC1782.10c), box H/ACA snoRNP complex subunit Nhp2: target of RNA polymerase II cis-regulatory region sequence-specific DNA binding, high-throughput direct assay, PMID 40015273
- met14 (SPAC1782.11), adenylyl-sulfate kinase: target of RNA polymerase II cis-regulatory region sequence-specific DNA binding, high-throughput direct assay, PMID 40015273
- SPOM_SPAC22A12.17C (SPAC22A12.17c), dehydrogenase: target of RNA polymerase II cis-regulatory region sequence-specific DNA binding, high-throughput direct assay, PMID 40015273
- gly1 (SPAC23H3.09c), threonine aldolase Gly1: target of RNA polymerase II cis-regulatory region sequence-specific DNA binding, high-throughput direct assay, PMID 40015273
- pgt1 (SPAC29B12.10c), plasma membrane glutathione transmembrane transporter Pgt1: target of RNA polymerase II cis-regulatory region sequence-specific DNA binding, high-throughput direct assay, PMID 40015273
- zwf1 (SPAC3A12.18), glucose-6-phosphate 1-dehydrogenase: target of RNA polymerase II cis-regulatory region sequence-specific DNA binding, high-throughput direct assay, PMID 40015273
- pof1 (SPAC57A10.05c), F-box/WD repeat-containing protein Pof1: target of RNA polymerase II cis-regulatory region sequence-specific DNA binding, high-throughput direct assay, PMID 40015273
- alg3 (SPAC7D4.06c), dolichol-P-Man-dependent alpha(1-3) mannosyltransferase Alg3: target of RNA polymerase II cis-regulatory region sequence-specific DNA binding, high-throughput direct assay, PMID 40015273
- trx1 (SPAC7D4.07c), thioredoxin Trx1: target of RNA polymerase II cis-regulatory region sequence-specific DNA binding, high-throughput direct assay, PMID 40015273
- SPOM_SPAC7D4.08 (SPAC7D4.08), uncharacterized protein: target of RNA polymerase II cis-regulatory region sequence-specific DNA binding, high-throughput direct assay, PMID 40015273
- sul2 (SPAC869.05c), sulfate transporter: target of RNA polymerase II cis-regulatory region sequence-specific DNA binding, high-throughput direct assay, PMID 40015273
- mug153 (SPACUNK4.19), protein mug153: target of RNA polymerase II cis-regulatory region sequence-specific DNA binding, high-throughput direct assay, PMID 40015273
- pfl2 (SPAPB15E9.01c), protein Pfl2: target of RNA polymerase II cis-regulatory region sequence-specific DNA binding, high-throughput direct assay, PMID 40015273
- rpl2501 (SPBC106.18), 60S ribosomal protein uL23: target of RNA polymerase II cis-regulatory region sequence-specific DNA binding, high-throughput direct assay, PMID 40015273
- mgr2 (SPBC27.06c), protein Mgr2: target of RNA polymerase II cis-regulatory region sequence-specific DNA binding, high-throughput direct assay, PMID 40015273
- sua1 (SPBC27.08c), sulfate adenylyltransferase: target of RNA polymerase II cis-regulatory region sequence-specific DNA binding, high-throughput direct assay, PMID 40015273
- mep33 (SPBC28F2.02), translation machinery associated protein Mep33: target of RNA polymerase II cis-regulatory region sequence-specific DNA binding, high-throughput direct assay, PMID 40015273
- hmt2 (SPBC2G5.06c), sulfide-quinone oxidoreductase: target of RNA polymerase II cis-regulatory region sequence-specific DNA binding, high-throughput direct assay, PMID 40015273
- sul1 (SPBC3H7.02), sulfate transporter: target of RNA polymerase II cis-regulatory region sequence-specific DNA binding, high-throughput direct assay, PMID 40015273
- met17 (SPBC428.11), homocysteine synthase Met17: target of RNA polymerase II cis-regulatory region sequence-specific DNA binding, high-throughput direct assay, PMID 40015273
- vba2 (SPBC460.03), vacuolar amino acid uptake transporter: target of RNA polymerase II cis-regulatory region sequence-specific DNA binding, high-throughput direct assay, PMID 40015273
- sap1 (SPCC1672.02c), switch-activating protein Sap1: target of RNA polymerase II cis-regulatory region sequence-specific DNA binding, high-throughput direct assay, PMID 40015273
- met1 (SPCC1739.06c), uroporphyrin methyltransferase: target of RNA polymerase II cis-regulatory region sequence-specific DNA binding, high-throughput direct assay, PMID 40015273
- pcs60 (SPCC1827.03c), acetyl-CoA ligase: target of RNA polymerase II cis-regulatory region sequence-specific DNA binding, high-throughput direct assay, PMID 40015273
- met10 (SPCC584.01c), sulfite reductase NADPH flavoprotein subunit: target of RNA polymerase II cis-regulatory region sequence-specific DNA binding, high-throughput direct assay, PMID 40015273
- SPOM_SPNCRNA.1165 (SPNCRNA.1165), ncRNA: target of RNA polymerase II cis-regulatory region sequence-specific DNA binding, high-throughput direct assay, PMID 40015273
- SPOM_SPNCRNA.1355 (SPNCRNA.1355), ncRNA: target of RNA polymerase II cis-regulatory region sequence-specific DNA binding, high-throughput direct assay, PMID 40015273
- SPOM_SPNCRNA.1448 (SPNCRNA.1448), ncRNA: target of RNA polymerase II cis-regulatory region sequence-specific DNA binding, high-throughput direct assay, PMID 40015273
- SPOM_SPNCRNA.1473 (SPNCRNA.1473), ncRNA: target of RNA polymerase II cis-regulatory region sequence-specific DNA binding, high-throughput direct assay, PMID 40015273
- SPOM_SPNCRNA.168 (SPNCRNA.168), ncRNA: target of RNA polymerase II cis-regulatory region sequence-specific DNA binding, high-throughput direct assay, PMID 40015273
- SPOM_SPNCRNA.358 (SPNCRNA.358), ncRNA: target of RNA polymerase II cis-regulatory region sequence-specific DNA binding, high-throughput direct assay, PMID 40015273
- SPOM_SPNCRNA.466 (SPNCRNA.466), ncRNA: target of RNA polymerase II cis-regulatory region sequence-specific DNA binding, high-throughput direct assay, PMID 40015273
- SPOM_SPNCRNA.724 (SPNCRNA.724), ncRNA: target of RNA polymerase II cis-regulatory region sequence-specific DNA binding, high-throughput direct assay, PMID 40015273
- SPOM_SPNCRNA.954 (SPNCRNA.954), ncRNA: target of RNA polymerase II cis-regulatory region sequence-specific DNA binding, high-throughput direct assay, PMID 40015273
- SPOM_SPRRNA.28 (SPRRNA.28), 5S ribosomal RNA: target of RNA polymerase II cis-regulatory region sequence-specific DNA binding, high-throughput direct assay, PMID 40015273
